Phosphatidylinositol signaling pathway in Mus musculus (Mouse)

Class: Signal transduction

Member: Inositol polyphosphate 1-phosphatase, gene Inpp1, UniProt P49442, EC 3.1.3.57
  1D-myo-inositol 1,4-bisphosphate + H2O => 1D-myo-inositol 4-phosphate + phosphate [RHEA:15553]
  1D-myo-inositol 1,3,4-trisphosphate + H2O => 1D-myo-inositol 3,4-bisphosphate + phosphate [RHEA:70319]
  Cofactors: Mg(2+)
  Regulation: Inhibited by Li(+).
  Function: Mg(2+)-dependent phosphatase that catalyzes the hydrolysis of the 1-position phosphate from inositol 1,4-bisphosphate and inositol 1,3,4-trisphosphate and participates in inositol phosphate metabolism.
  Evidence for the pathway: by similarity
Member: Inositol polyphosphate-4-phosphatase type I A, gene Inpp4a, UniProt Q9EPW0, EC 3.1.3.66
  a 1,2-diacyl-sn-glycero-3-phospho-(1D-myo-inositol-3,4-bisphosphate) + H2O = a 1,2-diacyl-sn-glycero-3-phospho-(1D-myo-inositol-3-phosphate) + phosphate [RHEA:17193] PMID:20463662
  1D-myo-inositol 3,4-bisphosphate + H2O => 1D-myo-inositol 3-phosphate + phosphate [RHEA:43388]
  1D-myo-inositol 1,3,4-trisphosphate + H2O => 1D-myo-inositol 1,3-bisphosphate + phosphate [RHEA:43392]
  Location: Early endosome membrane. Recycling endosome membrane. Cell membrane. Nucleus. Cytoplasm. Postsynaptic density
  Function: Catalyzes the hydrolysis of the 4-position phosphate of phosphatidylinositol 3,4-bisphosphate (PubMed:20463662). Also catalyzes inositol 1,3,4-trisphosphate and inositol 1,4-bisphosphate (By similarity). Antagonizes the PI3K-AKT/PKB signaling pathway by dephosphorylating phosphoinositides and thereby modulating cell cycle progression and cell survival (PubMed:11087841, PubMed:19325558). May protect neurons from excitotoxic cell death by regulating the synaptic localization of cell surface N-methyl-D-aspartate-type glutamate receptors (NMDARs) and NMDAR-mediated excitatory postsynaptic current (PubMed:20463662).
Member: Type II inositol 3,4-bisphosphate 4-phosphatase, gene Inpp4b, UniProt Q6P1Y8, EC 3.1.3.66
  a 1,2-diacyl-sn-glycero-3-phospho-(1D-myo-inositol-3,4-bisphosphate) + H2O = a 1,2-diacyl-sn-glycero-3-phospho-(1D-myo-inositol-3-phosphate) + phosphate [RHEA:17193]
  1D-myo-inositol 1,3,4-trisphosphate + H2O = 1D-myo-inositol 1,3-bisphosphate + phosphate [RHEA:43392]
  1D-myo-inositol 3,4-bisphosphate + H2O = 1D-myo-inositol 3-phosphate + phosphate [RHEA:43388]
  Regulation: Strongly inhibited by inositol hexakisphosphate.
  Location: [Isoform 1]: Cytoplasm. [Isoform 3]: Golgi apparatus. [Isoform 4]: Cytoplasm
  Evidence for the pathway: by similarity
